Organism: Bacillus thuringiensis subsp. konkukian (strain 97-27)

Member: Arginine regulator, gene argR1 (BT9727_0340), UniProt Q6HP30
  Location: Cytoplasm
  Function: Regulates the transcription of the arc operon, involved in arginine catabolism.

Sub-pathway: carbamoyl phosphate from L-arginine
Step 1 of 2: Arginine deiminase, gene arcA (BT9727_0341), UniProt Q6HP29, EC 3.5.3.6
  L-arginine + H2O = L-citrulline + NH4(+) [RHEA:19597]
  Location: Cytoplasm
  Evidence for the pathway: by sequence model
Step 2 of 2: Ornithine carbamoyltransferase, catabolic, gene arcB (BT9727_0342), UniProt Q6HP28, EC 2.1.3.3
  carbamoyl phosphate + L-ornithine = L-citrulline + phosphate + H(+) [RHEA:19513]
  Location: Cytoplasm
  Function: Reversibly catalyzes the transfer of the carbamoyl group from carbamoyl phosphate (CP) to the N(epsilon) atom of ornithine (ORN) to produce L-citrulline.
  Evidence for the pathway: by sequence model

Pathway: L-arginine degradation via ADI pathway (amino-acid degradation) in Bacillus thuringiensis subsp. konkukian (strain 97-27).
